RHEA:78427: D-xylose(out) = D-xylose(in)

Left side:
- D-xylose [D-xylopyranose] (outside): CHEBI:53455; formula C5H10O5, charge 0; SMILES OC1OC[C@@H](O)[C@H](O)[C@H]1O
Right side:
- D-xylose [D-xylopyranose] (inside): CHEBI:53455; formula C5H10O5, charge 0; SMILES OC1OC[C@@H](O)[C@H](O)[C@H]1O
Reaction SMILES (left to right): OC1OC[C@@H](O)[C@H](O)[C@H]1O>>OC1OC[C@@H](O)[C@H](O)[C@H]1O
Status: approved, transport across a membrane, chemically balanced.

Enzymes curated in Swiss-Prot (6 proteins, 6 organisms):
- Plasmodium falciparum (isolate 3D7): HT1, Hexose transporter 1 (Q7KWJ5; physiological direction left-to-right; experimental; PMID:31996846)
- Plasmodium knowlesi: HT1, Hexose transporter 1 (Q8I762; physiological direction left-to-right; by similarity)
- Plasmodium vivax: HT1, Hexose transporter 1 (Q700M0; physiological direction left-to-right; by similarity)
- Plasmodium vivax (strain Brazil I): HT1, Hexose transporter 1 (A0A0J9SZQ5; physiological direction left-to-right; by similarity)
- Plasmodium yoelii yoelii: HT1, Hexose transporter 1 (Q7RR38; physiological direction left-to-right; by similarity)
- Toxoplasma gondii: GT1, Hexose transporter 1 (Q8MUM2; physiological direction left-to-right; by similarity)

Literature: PMID:31996846
